A biochemical reaction

## Equation
Neryl diphosphate + H2O <=> Nerol + Diphosphate

## Compounds
- H2O (C00001, H2O)
- Diphosphate (C00013, H4P2O7)
- Neryl diphosphate (C02569, C10H20O7P2)
- Nerol (C09871, C10H18O)

Name of this reaction: neryl-diphosphate diphosphohydrolase
KEGG reaction R12672

## Enzymes
- 3.7.1.28 3-oxoisoapionate-4-phosphate transcarboxylase/hydrolase (EC 3.1.7.13)
